# COL27A1
Organism: Homo sapiens

Complexes listed under this subunit:
1. Collagen type XXVII trimer: COL27A1 [ComplexPortal; PMID 17876790, 14755292, 1916105]